Pathway figure: Oxidative Stress and Oocyte Cryopreservation: Recent Advances in Mitigation Strategies Involving Antioxidants
Paper: Oxidative Stress and Oocyte Cryopreservation: Recent Advances in Mitigation Strategies Involving Antioxidants. Beijia Cao, et al. Cells. 2022 Nov;11(22):3573. PMC9688603, F4
Automatic matches of the figure's words to Homo sapiens gene names (unchecked): GPX1, GPX2, GPX3, GPX4, GPX5, GPX6, GPX7, GPX8, SOD1, SOD2, SOD3, GABPA, NFE2L2, CRMP1, UTRN, DENR, DNM1L, DAPK2, MAD2L1, MXI1, MMP1, MMP2, MMP3, MMP7, MMP8, MMP9, MMP10, MMP11, MMP12, MMP13, MMP14, MMP15, MMP16, MMP17, MMP19, MMP20, MMP21, MMP23B, MMP24, MMP25, MMP26, MMP27, MMP28, ATP8A2

Caption: The mechanism of melatonin in reducing oxidative damages in vitrified oocytes. Melatonin can enter oocytes through receptors, act on the Nrf2 antioxidant signaling pathway, and enhance the expression of antioxidant enzymes, protect normal morphology and function of organelles such as mitochondria and the spindle, and ensure the correct segregation of meiotic chromosomes. Melatonin can also directly penetrate into cells to scavenge free radicals, reduce intracellular ROS, and improve the development potential of cells in vitro. Created with BioRender.com (accessed on 19 October 2022).
